Possible Homo sapiens genes, matched automatically to the figure's text: CGAS, TBK1, IRF3, CCL3, ATM, ATR, CTLA4, BRCA1, IFNG
Possible Mus musculus genes, matched automatically to the figure's text: Cgas, Tbk1, Irf3, Ccl3, Ifna, Atm, Atr, Ctla4, Brca1, Ifng

Caption: Mechanisms of DDRi and ICB affecting PD‐L1 expression and TME in tumors with DDR deficiency. DNA damage amplified by DDRi activates cGAS/STING, DNA damage response, and neoantigen pathway, inducing PD-L1 expression, pro-inflammatory cytokines release and CTLs infiltration while reducing Tregs and exhausted T cells, which combines with ICB, leading to immune activation and immunogenic cell death. Cyclic GMP‐AMP synthase (cGAS); stimulator of interferon genes (STING); double-strand breaks (DSB); homologous recombination (HR); microsatellite instability (MSI); mismatch repair deficiency (MMRd); homologous recombination deficiency (HRD); breast cancer 1/2 (BRCA1/2); DNA damage response (DDR); T cell receptor (TCR); programmed death‐ligand 1 (PD‐L1); programmed death‐1(PD-1); cytotoxic T-lymphocyte-associated antigen 4 (CTLA-4); cytotoxic CD8+ T cells (CTLs); tumor-necrosis factorα (TNFα); interferon γ(IFN γ); interferon alpha/beta receptor (IFNAR); interferon regulatory factors (IRFs); regulatory T cells (Tregs); immune checkpoint blockade (ICB); granulocytic/monocytic myeloid-derived suppressor cells (g/mMDSCs); poly-ADP-ribose polymerase (PARP); ataxia telangiectasia and Rad3-related protein (ATR); checkpoint kinase 1 (CHK1); effector T-cells (Teff)
Paper: The developing landscape of combinatorial therapies of immune checkpoint blockade with DNA damage repair inhibitors for the treatment of breast and ovarian cancers. Lingling Zhu, et al. J Hematol Oncol. 2021;14:206. PMC8686226, F3
Pathway figure: Developing landscape of combinatorial therapies of immune checkpoint blockade with DNA damage repair inhibitors for the treatment of breast and ovarian cancers
